Irani2015 - Genome-scale metabolic model of P.pastoris N-glycosylation (BioModels BIOMD0000001096): Biomass Composition
Organism: Komagataella pastoris
10 reactions and 3 genes.

1. Carbohydrates (mmol/g) (r1091)
   4.61 1,3-beta-D-Glucan_(C6H10O5)n + 0.026 alpha,alpha-Trehalose_C12H22O11 + 0.458 Glycogen_C24H42O21 => Carbohydrates  (cytosol) Closed in the default model.

2. Biomass (g/gDW) (r1090)
   35.7 ATP_C10H16N5O13P3 + 35.7 H2O_H2O + 0.37 Protein_C2H4NO2R(C2H2NOR)n + 0.0583 RNA_C10H18O13P2R2(C5H8O6PR)n + 0.0013 DNA_C10H17O8PR2(C5H8O5PR)n + 0.369 Carbohydrates + 0.0756 Lipids => 35.7 ADP_C10H15N5O10P2 + 35.7 Orthophosphate_H3O4P + Biomass  (cytosol) Closed in the default model.

3. DNA (mmol/g) (r1092)
   0.82 dGMP_C10H14N5O7P + 1.18 dAMP_C10H14N5O6P + 0.82 dCMP_C9H14N3O7P + 1.18 dTMP_C10H15N2O8P => DNA_C10H17O8PR2(C5H8O5PR)n  (cytosol) Closed in the default model.

4. Free fatty acids (mmol/g) (r1093)
   5.787 (9Z,12Z,15Z)-Octadecatrienoic acid_C18H30O2 + 4.696 Hexadecanoic acid_C16H32O2 + 0.928 Octadecanoic acid_C18H36O2 + 1.679 (9Z)-Hexadecenoic acid_C16H30O2 + 9.32 (9Z)-Octadecenoic acid_C18H34O2 + 5.787 (9Z,12Z)-Octadecadienoic acid_C18H32O2 => Triacylglycerol_C6H5O6R3  (cytosol) Closed in the default model.

5. Lipids (mmol/g) (r1094)
   0.572 Triacylglycerol_C6H5O6R3 + 0.16 Phospholipids + 0.268 Sterols => Lipids  (cytosol) Closed in the default model.

6. Phospholipids (mmol/g) (r1095)
   0.1 1,2-Diacyl-sn-glycerol 3-phosphate_C5H7O8PR2 + 0.1 Phosphatidylserine_C8H12NO10PR2 + 0.201 Cardiolipin_C13H18O17P2R4 + 6.451 Phosphatidylethanolamine_C7H12NO8PR2 + 11.69 Phosphatidylcholine_C10H18NO8PR2 + 0.302 1-Phosphatidyl-D-myo-inositol_C11H17O13PR2 => Phospholipids  (cytosol) Closed in the default model.

7. Polyphosphate synthesis (g/g) (r1096)
   0.162 Polyphosphate530 + 0.567 Polyphosphate2400 + 0.108 Polyphosphate6500 + 0.162 Polyphosphate30700 => Polyphosphate_(PHO3)n  (vacuole)
   Genes: (PAS_chr1-4_0017) or (PAS_chr2-2_0420) or (PAS_chr2-1_0668) Closed in the default model.

8. Proteins (mmol/g) (r1097)
   0.943 L-Alanine_C3H7NO2 + 0.819 L-Glutamate_C5H9NO4 + 0.388 L-Aspartate_C4H7NO4 + 0.595 L-Arginine_C6H14N4O2 + 0.388 L-Asparagine_C4H8N2O3 + 0.819 L-Glutamine_C5H10N2O3 + 0.135 L-Ornithine_C5H12N2O2 + 0.324 L-Proline_C5H9NO2 + 0.559 L-Lysine_C6H14N2O2 + 0.629 Glycine_C2H5NO2 + 0.493 L-Valine_C5H11NO2 + 0.617 L-Leucine_C6H13NO2 + 0.364 L-Isoleucine_C6H13NO2 + 0.268 L-Phenylalanine_C9H11NO2 + 0.188 L-Tyrosine_C9H11NO3 + 0.568 L-Serine_C3H7NO3 + 0.124 L-Tryptophan_C11H12N2O2 + 0.51 L-Threonine_C4H9NO3 + 0.013 L-Cysteine_C3H7NO2S + 0.068 L-Methionine_C5H11NO2S + 0.158 L-Histidine_C6H9N3O2 => Protein_C2H4NO2R(C2H2NOR)n  (cytosol) Closed in the default model.

9. RNA (mmol/g) (r1098)
   0.7727 AMP_C10H14N5O7P + 0.7727 GMP_C10H14N5O8P + 1.0152 UMP_C9H13N2O9P + 0.7576 CMP_C9H14N3O8P => RNA_C10H18O13P2R2(C5H8O6PR)n  (cytosol) Closed in the default model.

10. Sterols (mmol/g) (r1099)
   0.1 Zymosterol_C27H44O + 2.34 Ergosterol_C28H44O + 0.04 Episterol_C28H46O + 0.04 Fecosterol_C28H46O + 0.01 Lanosterol_C30H50O => Sterols  (cytosol) Closed in the default model.